Educational Attainment as the Primary Socioeconomic Determinant of Heart FailureEducation emerged as the primary factor causally linked to heart failure risk
Educational Attainment as the Primary Socioeconomic Determinant of Heart Failure. Min Ye, et al. JACC Adv. 2025 Nov;4(11). PMC12593600, F0

Educational Attainment as the Primary Socioeconomic Determinant of Heart FailureEducation emerged as the primary factor causally linked to heart failure risk. An additional 4.2 years of schooling led to a 32% lower risk independent of other socioeconomic factors, and a 24% lower risk independent of intelligence and cognitive function. 12 lifestyle factors and health conditions, including smoking, sleep duration, body mass index, body fat percentage, triglyceride level, hypertension, metabolic disorders, hypercholesterolemia, coronary artery disease, myocardial infarction, stroke, and atrial fibrillation, as mediators through the pathway from education to heart. Abbreviations as in Figure 1
